Ecdysone
Drosophila melanogaster, Comparative Toxicogenomics Database, MeSH D004440

Ecdysone results in increased expression of:
- Cyp6a2 (PMID 16876710)
